CTP biosynthesis via salvage pathway in Geobacillus sp. (strain WCH70)

Class: Pyrimidine metabolism

Sub-pathway: CTP from cytidine
Step 1 of 3: Uridine kinase, gene udk (GWCH70_2482), UniProt C5D4Y5, EC 2.7.1.48
  uridine + ATP = UMP + ADP + H(+) [RHEA:16825]
  cytidine + ATP = CMP + ADP + H(+) [RHEA:24674]
  Location: Cytoplasm
  Evidence for the pathway: by sequence model
